MNXR182830: TrnRxn_cpd26495

Reaction: zinc sulfate heptahydrate [side 1] = zinc sulfate heptahydrate [side 2]
Mass and charge balanced. Transport between compartments.

The same reaction in each source database:
- ModelSEED rxn39227 (TrnRxn_cpd26495): zinc sulfate heptahydrate [inside] = zinc sulfate heptahydrate [outside]
